Possible Homo sapiens genes, matched automatically to the figure's text: MTOR, OPTN, TBK1, MYOC

Caption: Core role of autophagy dysfunction in glaucoma pathogenesis. This figure illustrates the series of core mechanisms, initiated by mechanical stress or elevated IOP, that ultimately lead to RGC injury and death. The process begins with mitochondrial dysfunction and oxidative stress, which subsequently trigger neuroinflammation and microglial activation (Tribble et al., 2023). Concurrently, cellular autophagy is suppressed due to HIF-1α dysregulation, abnormal expression of autophagy-related genes, and imbalance in the mTOR/AMPK signaling pathway. These factors collectively contribute to the death of trabecular meshwork cells and, through a positive feedback loop, further exacerbate mitochondrial dysfunction. This results in chronic neuroinflammation and increased neuronal susceptibility, ultimately leading to the irreversible outcome of RGC axonal injury and cell death (FAN et al., 2022)
Paper: Autophagy in ocular diseases: from mechanisms to therapeutic potential. Qi Zhao, et al. Front Cell Dev Biol. 2026 Feb 24;14(NA). PMC12971983, F4
Pathway figure: Core role of autophagy dysfunction in glaucoma pathogenesis
